RN7SL466P (Homo sapiens): relations recorded in Comparative Toxicogenomics Database

RN7SL466P is affected by testosterone [PMID 33359661].